USP21 (ubiquitin specific peptidase 21)
Homo sapiens, CollecTRI2

Regulator class: transcription cofactor
Content: signed links from curated resources and from text mining of abstracts (ExTRI2); counts in brackets are statements of an increase or a decrease

Activated targets (11):
- AURKA (aurora kinase A): ExTRI2; PMID 36919585
- BRCA2 (BRCA2 DNA repair associated): ExTRI2; PMID 28743957
- CD274 (CD274 molecule): ExTRI2 (2 up, 0 down); PMID 34956491
- CXCL8 (C-X-C motif chemokine ligand 8): ExTRI2 (2 up, 0 down); PMID 27259257
- FOXM1 (forkhead box M1): ExTRI2 (4 up, 0 down); PMID 36820242, 30865895, 34825342
- GATA3 (GATA binding protein 3): ExTRI2 (3 up, 0 down); PMID 33791299, 23395819, 25680095, 30013989
- HNF4A (hepatocyte nuclear factor 4 alpha): ExTRI2; PMID 31488580
- IL33 (interleukin 33): ExTRI2 (2 up, 0 down); PMID 25197364
- MAP2K2 (mitogen-activated protein kinase kinase 2): ExTRI2; PMID 37964466
- NANOG (Nanog homeobox): ExTRI2 (3 up, 1 down); PMID 29263902, 27886188, 29263917
- RELA (RELA proto-oncogene, NF-kB subunit): ExTRI2; PMID 25197364

Repressed targets (5):
- CCNT1 (cyclin T1): ExTRI2 (0 up, 2 down); PMID 33827943
- EZH2 (enhancer of zeste 2 polycomb repressive complex 2 subunit): ExTRI2 (2 up, 1 down); PMID 33389794, 28223825
- IFNB1 (interferon beta 1): ExTRI2; PMID 33984793
- SOX6 (SRY-box transcription factor 6): ExTRI2; PMID 31253698
- YY1 (YY1 transcription factor): ExTRI2; PMID 36285444

Targets with no sign in the literature, given a positive sign by the database's default rules (9):
- AIM2 (absent in melanoma 2): ExTRI2; PMID 34470856
- FOXP3 (forkhead box P3): ExTRI2; PMID 30013989
- GLI1 (GLI family zinc finger 1): ExTRI2; PMID 27621083
- GSC (goosecoid homeobox): ExTRI2; PMID 31253698
- MAPK1 (mitogen-activated protein kinase 1): ExTRI2; PMID 33791299
- RIGI (RNA sensor RIG-I): ExTRI2; PMID 36654136
- RIPK1 (receptor interacting serine/threonine kinase 1): ExTRI2; PMID 25680095
- YAP1 (Yes1 associated transcriptional regulator): ExTRI2; PMID 28969054
- YOD1 (YOD1 deubiquitinase): ExTRI2; PMID 37743467
